Caption: . Schematic form of the proposed mechanisms for abieslactone-induced G1 arrest and apoptosis in HepG2 cells.
Paper: Abieslactone Induces Cell Cycle Arrest and Apoptosis in Human Hepatocellular Carcinomas through the Mitochondrial Pathway and the Generation of Reactive Oxygen Species. Guo-Wei Wang, et al. PLoS One. 2014;9(12):e115151. PMC4263740, F8
Pathway figure: Abieslactone Induces Cell Cycle Arrest and Apoptosis in Human Hepatocellular Carcinomas through the Mitochondrial Pathway and the Generation of Reactive Oxygen Species
